Reaction: NADH (MNXM10) + Ferredoxin (oxidized form 4:2) (MNXM145541) = Ferredoxin (reduced form 4:2) (MNXM145542) + NAD(+) (MNXM8)
Not balanced or not checked.
Compounds:
- NADH (MNXM10; chebi:57945), C21H27N7O14P2, charge -2, SMILES NC(=O)C1=CN([C@@H]2O[C@H](COP(=O)([O-])OP(=O)([O-])OC[C@H]3O[C@@H](N4C=NC5=C4N=CN=C5N)[C@H](O)[C@@H]3O)[C@@H](O)[C@H]2O)C=CC1
- Ferredoxin (oxidized form 4:2) (MNXM145541; biggM:fdxo_42)
- Ferredoxin (reduced form 4:2) (MNXM145542; biggM:fdxr_42)
- NAD(+) (MNXM8; chebi:57540), C21H26N7O14P2, charge -1, SMILES NC(=O)C1=CC=C[N+]([C@@H]2O[C@H](COP(=O)([O-])OP(=O)([O-])OC[C@H]3O[C@@H](N4C=NC5=C4N=CN=C5N)[C@H](O)[C@@H]3O)[C@@H](O)[C@H]2O)=C1

The same reaction in each source database:
- BiGG: Nicotinamide adenine dinucleotide - reduced + Ferredoxin (oxidized form 4:2) = H+ + Nicotinamide adenine dinucleotide + Ferredoxin (reduced form 4:2)

Names: Ferredoxin oxidoreductase

Source identifiers: BiGG FRDO6r
MetaNetX MNXR157473
